N/A, Parent compound is converted to the reactive metabolite and forms free radicals leading to oxidation of heme iron(II) in hemoglobin to iron(III) leads to Damaging, Red blood cells; hemolysis
Key event relationship 245, AOP-Wiki
Upstream event: N/A, Parent compound is converted to the reactive metabolite and forms free radicals leading to oxidation of heme iron(II) in hemoglobin to iron(III)
Downstream event: Damaging, Red blood cells; hemolysis

Part of:
- Oxidation of iron in hemoglobin leading to hematotoxicity (AOP 31)